Kinetic measurements of one enzymatic reaction
Homo sapiens: biotinidase (EC 3.5.1.12), BTD (P43251). Source: Determination of specific activities and kinetic constants of biotinidase and lipoamidase in LEW rat and Lactobacillus casei (Shirota) (PMID 16876490).
  forward direction; tissue liver; rate law Michaelis-Menten; pH 7, 37 °C; concentration(Biotinyl-6-aminoquinoline) 5e-06 to 2e-05 M, Km(Biotinyl-6-aminoquinoline) 7.25e-06 M
  forward direction; tissue liver; inhibited by N6-D-Biotinyl-L-lysine; rate law Competitive inhibition; pH 7, 37 °C; concentration(Biotinyl-6-aminoquinoline) 5e-06 to 2e-05 M, Ki(N6-D-Biotinyl-L-lysine) 5.54e-06 M
  forward direction; tissue liver; inhibited by Biotin 4-amidobenzoic acid; rate law Competitive inhibition; pH 7, 37 °C; concentration(Biotinyl-6-aminoquinoline) 5e-06 to 2e-05 M, Ki(Biotin 4-amidobenzoic acid) 7.25e-06 M
Lactobacillus casei: biotinidase (EC 3.5.1.12). Source: Determination of specific activities and kinetic constants of biotinidase and lipoamidase in LEW rat and Lactobacillus casei (Shirota) (PMID 16876490).
  forward direction; rate law Michaelis-Menten; pH 7, 37 °C; Km(Biotinyl-6-aminoquinoline) 3.85e-06 M, kcat/Km(Biotinyl-6-aminoquinoline) 123 M^-1 s^-1, Vmax 6.25e-09 mol s^-1 g^-1, concentration(Biotinyl-6-aminoquinoline) 5e-06 to 2e-05 M
  forward direction; rate law Competitive product inhibition; pH 7, 37 °C; Ki(Biotin) 0.00279 M, concentration(Biotinyl-6-aminoquinoline) 5e-06 to 2e-05 M, concentration(Biotin) 0.0001 to 0.001 M
  forward direction; inhibited by Lipoate; rate law Competitive inhibition; pH 7, 37 °C; concentration(Biotinyl-6-aminoquinoline) 5e-06 to 2e-05 M, concentration(Lipoate) 0.0002 to 0.01 M, Ki(Lipoate) 5.5e-05 M
  forward direction; rate law Michaelis-Menten; pH 7, 37 °C; Vmax 1.528e-09 mol s^-1 g^-1, Km(Biotinyl-6-aminoquinoline) 5.32e-06 M, concentration(Biotinyl-6-aminoquinoline) 5e-06 to 2e-05 M, kcat/Km(Biotinyl-6-aminoquinoline) 22 M^-1 s^-1
  forward direction; rate law Competitive product inhibition; pH 7, 37 °C; concentration(Biotinyl-6-aminoquinoline) 5e-06 to 2e-05 M, concentration(Biotin) 0.0001 to 0.001 M, Ki(Biotin) 0.00101 M
  forward direction; rate law Michaelis-Menten; pH 7, 37 °C; kcat/Km(Biotinyl-6-aminoquinoline) 239 M^-1 s^-1, Km(Biotinyl-6-aminoquinoline) 5.56e-06 M, concentration(Biotinyl-6-aminoquinoline) 5e-06 to 2e-05 M, Vmax 1.75e-08 mol s^-1 g^-1
  forward direction; rate law Michaelis-Menten; pH 7, 37 °C; kcat/Km(Biotinyl-6-aminoquinoline) 68.5 M^-1 s^-1, concentration(Biotinyl-6-aminoquinoline) 5e-06 to 2e-05 M, Vmax 3.45e-09 mol s^-1 g^-1, Km(Biotinyl-6-aminoquinoline) 3.83e-06 M
Mus musculus: biotinidase (EC 3.5.1.12), Btd (Q8CIF4). Source: Determination of specific activities and kinetic constants of biotinidase and lipoamidase in LEW rat and Lactobacillus casei (Shirota) (PMID 16876490).
  forward direction; tissue serum; rate law Michaelis-Menten; pH 7, 37 °C; concentration(Biotinyl-6-aminoquinoline) 5e-06 to 2e-05 M, Vmax 2.067e-09 ± 2.35e-11 mol s^-1 g^-1, Km(Biotinyl-6-aminoquinoline) 1.22e-05 ± 8e-07 M, kcat/Km(Biotinyl-6-aminoquinoline) 13 ± 1 M^-1 s^-1
  forward direction; tissue cerebrum; kcat/Km(Biotinyl-6-aminoquinoline) 36.7 M^-1 s^-1, concentration(Biotinyl-6-aminoquinoline) 5e-06 to 2e-05 M
  forward direction; tissue cerebrum; kcat/Km(Biotinyl-6-aminoquinoline) 5.1 M^-1 s^-1, concentration(Biotinyl-6-aminoquinoline) 5e-06 to 2e-05 M
  forward direction; tissue cerebrum; kcat/Km(Biotinyl-6-aminoquinoline) 17.3 M^-1 s^-1, concentration(Biotinyl-6-aminoquinoline) 5e-06 to 2e-05 M
  forward direction; tissue cerebrum; concentration(Biotinyl-6-aminoquinoline) 5e-06 to 2e-05 M, kcat/Km(Biotinyl-6-aminoquinoline) 29.4 M^-1 s^-1
  forward direction; tissue kidney; rate law Michaelis-Menten; pH 7, 37 °C; Km(Biotinyl-6-aminoquinoline) 1.55e-05 M, kcat/Km(Biotinyl-6-aminoquinoline) 31.4 M^-1 s^-1, concentration(Biotinyl-6-aminoquinoline) 5e-06 to 2e-05 M, Vmax 6.417e-09 mol s^-1 g^-1
  forward direction; tissue kidney; rate law Michaelis-Menten; pH 7, 37 °C; Km(Biotinyl-6-aminoquinoline) 1.67e-05 M, kcat/Km(Biotinyl-6-aminoquinoline) 14.5 M^-1 s^-1, concentration(Biotinyl-6-aminoquinoline) 5e-06 to 2e-05 M, Vmax 3.183e-09 mol s^-1 g^-1
  forward direction; tissue kidney; rate law Michaelis-Menten; pH 7, 37 °C; kcat/Km(Biotinyl-6-aminoquinoline) 7.6 M^-1 s^-1, concentration(Biotinyl-6-aminoquinoline) 5e-06 to 2e-05 M, Km(Biotinyl-6-aminoquinoline) 1.67e-05 M, Vmax 1.683e-09 mol s^-1 g^-1
  forward direction; tissue liver; rate law Michaelis-Menten; pH 7, 37 °C; Vmax 1.572e-09 mol s^-1 g^-1, kcat/Km(Biotinyl-6-aminoquinoline) 9.3 M^-1 s^-1, Km(Biotinyl-6-aminoquinoline) 1.28e-05 M, concentration(Biotinyl-6-aminoquinoline) 5e-06 to 2e-05 M
  forward direction; tissue jejunum; rate law Michaelis-Menten; pH 7, 37 °C; concentration(Biotinyl-6-aminoquinoline) 5e-06 to 2e-05 M, Vmax 9.1e-10 mol s^-1 g^-1, kcat/Km(Biotinyl-6-aminoquinoline) 7.1 M^-1 s^-1, Km(Biotinyl-6-aminoquinoline) 9.8e-06 M
  forward direction; tissue kidney; rate law Michaelis-Menten; pH 7, 37 °C; Km(Biotinyl-6-aminoquinoline) 1.04e-05 M, Vmax 9.15e-10 mol s^-1 g^-1, concentration(Biotinyl-6-aminoquinoline) 5e-06 to 2e-05 M, kcat/Km(Biotinyl-6-aminoquinoline) 6.7 M^-1 s^-1
  forward direction; tissue testis; rate law Michaelis-Menten; pH 7, 37 °C; Km(Biotinyl-6-aminoquinoline) 2.08e-05 M, Vmax 5.217e-10 mol s^-1 g^-1, kcat/Km(Biotinyl-6-aminoquinoline) 1.9 M^-1 s^-1, concentration(Biotinyl-6-aminoquinoline) 5e-06 to 2e-05 M
  forward direction; tissue stomach; rate law Michaelis-Menten; pH 7, 37 °C; Vmax 6.883e-10 mol s^-1 g^-1, kcat/Km(Biotinyl-6-aminoquinoline) 1.8 M^-1 s^-1, concentration(Biotinyl-6-aminoquinoline) 5e-06 to 2e-05 M, Km(Biotinyl-6-aminoquinoline) 2.9e-05 M
  forward direction; tissue serum; rate law Michaelis-Menten; pH 7, 37 °C; concentration(Biotinyl-6-aminoquinoline) 5e-06 to 2e-05 M, kcat/Km(Biotinyl-6-aminoquinoline) 0.89 M^-1 s^-1, Vmax 2.533e-10 mol s^-1 g^-1, Km(Biotinyl-6-aminoquinoline) 2.17e-05 M
Rattus norvegicus: biotinidase (EC 3.5.1.12), Btd (Q5FVF9). Source: Determination of specific activities and kinetic constants of biotinidase and lipoamidase in LEW rat and Lactobacillus casei (Shirota) (PMID 16876490).
  forward direction; tissue cerebrum; rate law Michaelis-Menten; pH 7, 37 °C; Km(Biotinyl-6-aminoquinoline) 2.43e-06 M, Vmax 7.867e-10 mol s^-1 g^-1, concentration(Biotinyl-6-aminoquinoline) 5e-06 to 2e-05 M, kcat/Km(Biotinyl-6-aminoquinoline) 24.6 M^-1 s^-1
  forward direction; tissue testis; rate law Michaelis-Menten; pH 7, 37 °C; Vmax 1.817e-09 mol s^-1 g^-1, concentration(Biotinyl-6-aminoquinoline) 5e-06 to 2e-05 M, Km(Biotinyl-6-aminoquinoline) 6.17e-06 M, kcat/Km(Biotinyl-6-aminoquinoline) 22.4 M^-1 s^-1
  forward direction; tissue bone marrow; rate law Michaelis-Menten; pH 7, 37 °C; concentration(Biotinyl-6-aminoquinoline) 5e-06 to 2e-05 M, Vmax 4.083e-10 mol s^-1 g^-1, Km(Biotinyl-6-aminoquinoline) 1.71e-06 M, kcat/Km(Biotinyl-6-aminoquinoline) 18.1 M^-1 s^-1
  forward direction; tissue stomach; rate law Michaelis-Menten; pH 7, 37 °C; Km(Biotinyl-6-aminoquinoline) 3.36e-06 M, concentration(Biotinyl-6-aminoquinoline) 5e-06 to 2e-05 M, kcat/Km(Biotinyl-6-aminoquinoline) 17.9 M^-1 s^-1, Vmax 7.917e-10 mol s^-1 g^-1
  forward direction; tissue upper labial skin; rate law Michaelis-Menten; pH 7, 37 °C; concentration(Biotinyl-6-aminoquinoline) 5e-06 to 2e-05 M, kcat/Km(Biotinyl-6-aminoquinoline) 15.4 M^-1 s^-1, Vmax 1.517e-10 mol s^-1 g^-1, Km(Biotinyl-6-aminoquinoline) 7.5e-07 M
  forward direction; tissue cerebellum; rate law Michaelis-Menten; pH 7, 37 °C; kcat/Km(Biotinyl-6-aminoquinoline) 14.6 M^-1 s^-1, Km(Biotinyl-6-aminoquinoline) 4.17e-06 M, concentration(Biotinyl-6-aminoquinoline) 5e-06 to 2e-05 M, Vmax 8.017e-10 mol s^-1 g^-1
  forward direction; tissue large intestine; rate law Michaelis-Menten; pH 7, 37 °C; kcat/Km(Biotinyl-6-aminoquinoline) 12.3 M^-1 s^-1, Vmax 6.883e-10 mol s^-1 g^-1, concentration(Biotinyl-6-aminoquinoline) 5e-06 to 2e-05 M, Km(Biotinyl-6-aminoquinoline) 4.27e-06 M
  forward direction; tissue duodenum; rate law Michaelis-Menten; pH 7, 37 °C; kcat/Km(Biotinyl-6-aminoquinoline) 12.1 M^-1 s^-1, Vmax 1.235e-09 mol s^-1 g^-1, concentration(Biotinyl-6-aminoquinoline) 5e-06 to 2e-05 M, Km(Biotinyl-6-aminoquinoline) 7.75e-06 M
  forward direction; tissue jejunum; rate law Michaelis-Menten; pH 7, 37 °C; Km(Biotinyl-6-aminoquinoline) 5.81e-06 M, Vmax 9.233e-10 mol s^-1 g^-1, kcat/Km(Biotinyl-6-aminoquinoline) 12.1 M^-1 s^-1, concentration(Biotinyl-6-aminoquinoline) 5e-06 to 2e-05 M
  forward direction; tissue cerebrum; rate law Michaelis-Menten; pH 7, 37 °C; Km(Biotinyl-6-aminoquinoline) 4.39e-06 M, kcat/Km(Biotinyl-6-aminoquinoline) 11.1 M^-1 s^-1, concentration(Biotinyl-6-aminoquinoline) 5e-06 to 2e-05 M, Vmax 6.383e-10 mol s^-1 g^-1
  forward direction; tissue liver; rate law Michaelis-Menten; pH 7, 37 °C; Vmax 1.097e-09 mol s^-1 g^-1, Km(Biotinyl-6-aminoquinoline) 8.23e-06 M, kcat/Km(Biotinyl-6-aminoquinoline) 10.1 M^-1 s^-1, concentration(Biotinyl-6-aminoquinoline) 5e-06 to 2e-05 M
  forward direction; tissue spleen; rate law Michaelis-Menten; pH 7, 37 °C; Km(Biotinyl-6-aminoquinoline) 8.58e-06 M, Vmax 1.103e-09 mol s^-1 g^-1, kcat/Km(Biotinyl-6-aminoquinoline) 9.8 M^-1 s^-1, concentration(Biotinyl-6-aminoquinoline) 5e-06 to 2e-05 M
  forward direction; tissue lung; rate law Michaelis-Menten; pH 7, 37 °C; Vmax 8.683e-10 mol s^-1 g^-1, kcat/Km(Biotinyl-6-aminoquinoline) 8.4 M^-1 s^-1, Km(Biotinyl-6-aminoquinoline) 7.91e-06 M, concentration(Biotinyl-6-aminoquinoline) 5e-06 to 2e-05 M
  forward direction; tissue ileum; rate law Michaelis-Menten; pH 7, 37 °C; concentration(Biotinyl-6-aminoquinoline) 5e-06 to 2e-05 M, kcat/Km(Biotinyl-6-aminoquinoline) 8.4 M^-1 s^-1, Vmax 1.338e-09 mol s^-1 g^-1, Km(Biotinyl-6-aminoquinoline) 1.21e-05 M
  forward direction; tissue esophagus; rate law Michaelis-Menten; pH 7, 37 °C; kcat/Km(Biotinyl-6-aminoquinoline) 5.8 M^-1 s^-1, Vmax 7.733e-10 mol s^-1 g^-1, concentration(Biotinyl-6-aminoquinoline) 5e-06 to 2e-05 M, Km(Biotinyl-6-aminoquinoline) 1.01e-05 M
  forward direction; tissue lower labial skin; rate law Michaelis-Menten; pH 7, 37 °C; kcat/Km(Biotinyl-6-aminoquinoline) 5.3 M^-1 s^-1, Vmax 3.3e-10 mol s^-1 g^-1, Km(Biotinyl-6-aminoquinoline) 4.77e-06 M, concentration(Biotinyl-6-aminoquinoline) 5e-06 to 2e-05 M
  forward direction; tissue stomach; rate law Michaelis-Menten; pH 7, 37 °C; kcat/Km(Biotinyl-6-aminoquinoline) 4.5 M^-1 s^-1, concentration(Biotinyl-6-aminoquinoline) 5e-06 to 2e-05 M, Vmax 6.833e-10 mol s^-1 g^-1, Km(Biotinyl-6-aminoquinoline) 1.16e-05 M
  forward direction; tissue diaphragm; rate law Michaelis-Menten; pH 7, 37 °C; Km(Biotinyl-6-aminoquinoline) 1.87e-06 M, Vmax 8.5e-11 mol s^-1 g^-1, concentration(Biotinyl-6-aminoquinoline) 5e-06 to 2e-05 M, kcat/Km(Biotinyl-6-aminoquinoline) 3.5 M^-1 s^-1
  forward direction; tissue thigh muscle; rate law Michaelis-Menten; pH 7, 37 °C; concentration(Biotinyl-6-aminoquinoline) 5e-06 to 2e-05 M, kcat/Km(Biotinyl-6-aminoquinoline) 3 M^-1 s^-1, Vmax 1.883e-10 mol s^-1 g^-1, Km(Biotinyl-6-aminoquinoline) 4.77e-06 M
  forward direction; tissue skin; rate law Michaelis-Menten; pH 7, 37 °C; kcat/Km(Biotinyl-6-aminoquinoline) 2.6 M^-1 s^-1, Km(Biotinyl-6-aminoquinoline) 1.19e-05 M, Vmax 4.017e-10 mol s^-1 g^-1, concentration(Biotinyl-6-aminoquinoline) 5e-06 to 2e-05 M
  forward direction; tissue pancreas; rate law Michaelis-Menten; pH 7, 37 °C; Vmax 5.05e-10 mol s^-1 g^-1, kcat/Km(Biotinyl-6-aminoquinoline) 1.8 M^-1 s^-1, Km(Biotinyl-6-aminoquinoline) 2.17e-05 M, concentration(Biotinyl-6-aminoquinoline) 5e-06 to 2e-05 M
  forward direction; tissue pancreas; rate law Michaelis-Menten; pH 7, 37 °C; concentration(Biotinyl-6-aminoquinoline) 5e-06 to 2e-05 M, Vmax 2.25e-10 mol s^-1 g^-1, kcat/Km(Biotinyl-6-aminoquinoline) 0.9 M^-1 s^-1, Km(Biotinyl-6-aminoquinoline) 1.92e-05 M
  forward direction; tissue cerebrum; rate law Michaelis-Menten; pH 7, 37 °C; kcat/Km(Biotinyl-6-aminoquinoline) 35 M^-1 s^-1, Km(Biotinyl-6-aminoquinoline) 2.97e-06 M, Vmax 1.36e-09 mol s^-1 g^-1, concentration(Biotinyl-6-aminoquinoline) 5e-06 to 2e-05 M
  forward direction; tissue kidney; rate law Michaelis-Menten; pH 7, 37 °C; concentration(Biotinyl-6-aminoquinoline) 5e-06 to 2e-05 M, Vmax 3.183e-09 mol s^-1 g^-1, Km(Biotinyl-6-aminoquinoline) 7.97e-06 M, kcat/Km(Biotinyl-6-aminoquinoline) 30.3 M^-1 s^-1
  forward direction; tissue large intestine; rate law Michaelis-Menten; pH 7, 37 °C; Vmax 1.365e-09 mol s^-1 g^-1, Km(Biotinyl-6-aminoquinoline) 3.75e-06 M, concentration(Biotinyl-6-aminoquinoline) 5e-06 to 2e-05 M, kcat/Km(Biotinyl-6-aminoquinoline) 27.7 M^-1 s^-1
  forward direction; tissue duodenum; rate law Michaelis-Menten; pH 7, 37 °C; concentration(Biotinyl-6-aminoquinoline) 5e-06 to 2e-05 M, kcat/Km(Biotinyl-6-aminoquinoline) 25.8 M^-1 s^-1, Km(Biotinyl-6-aminoquinoline) 2.67e-06 M, Vmax 9.05e-10 mol s^-1 g^-1
  forward direction; tissue stomach; rate law Michaelis-Menten; pH 7, 37 °C; kcat/Km(Biotinyl-6-aminoquinoline) 25.3 M^-1 s^-1, Km(Biotinyl-6-aminoquinoline) 3.88e-06 M, Vmax 1.292e-09 mol s^-1 g^-1, concentration(Biotinyl-6-aminoquinoline) 5e-06 to 2e-05 M
  forward direction; tissue lung; rate law Michaelis-Menten; pH 7, 37 °C; Vmax 1.157e-09 mol s^-1 g^-1, concentration(Biotinyl-6-aminoquinoline) 5e-06 to 2e-05 M, Km(Biotinyl-6-aminoquinoline) 3.69e-06 M, kcat/Km(Biotinyl-6-aminoquinoline) 23.8 M^-1 s^-1
  forward direction; tissue ovary; rate law Michaelis-Menten; pH 7, 37 °C; concentration(Biotinyl-6-aminoquinoline) 5e-06 to 2e-05 M, Km(Biotinyl-6-aminoquinoline) 5.45e-06 M, kcat/Km(Biotinyl-6-aminoquinoline) 22.1 M^-1 s^-1, Vmax 1.585e-09 mol s^-1 g^-1
  forward direction; tissue cerebellum; rate law Michaelis-Menten; pH 7, 37 °C; concentration(Biotinyl-6-aminoquinoline) 5e-06 to 2e-05 M, Km(Biotinyl-6-aminoquinoline) 4.17e-06 M, Vmax 1.042e-09 mol s^-1 g^-1, kcat/Km(Biotinyl-6-aminoquinoline) 19 M^-1 s^-1
  forward direction; tissue heart; rate law Michaelis-Menten; pH 7, 37 °C; concentration(Biotinyl-6-aminoquinoline) 5e-06 to 2e-05 M, kcat/Km(Biotinyl-6-aminoquinoline) 19 M^-1 s^-1, Vmax 4.017e-10 mol s^-1 g^-1, Km(Biotinyl-6-aminoquinoline) 1.61e-06 M
  forward direction; tissue upper labial skin; rate law Michaelis-Menten; pH 7, 37 °C; concentration(Biotinyl-6-aminoquinoline) 5e-06 to 2e-05 M, Vmax 2.383e-10 mol s^-1 g^-1, Km(Biotinyl-6-aminoquinoline) 1.18e-06 M, kcat/Km(Biotinyl-6-aminoquinoline) 15.4 M^-1 s^-1
  forward direction; tissue spleen; rate law Michaelis-Menten; pH 7, 37 °C; Vmax 9.8e-10 mol s^-1 g^-1, concentration(Biotinyl-6-aminoquinoline) 5e-06 to 2e-05 M, Km(Biotinyl-6-aminoquinoline) 5.41e-06 M, kcat/Km(Biotinyl-6-aminoquinoline) 13.8 M^-1 s^-1
  forward direction; tissue cerebrum; rate law Michaelis-Menten; pH 7, 37 °C; kcat/Km(Biotinyl-6-aminoquinoline) 13 M^-1 s^-1, concentration(Biotinyl-6-aminoquinoline) 5e-06 to 2e-05 M, Km(Biotinyl-6-aminoquinoline) 4.63e-06 M, Vmax 7.9e-10 mol s^-1 g^-1
  forward direction; tissue lower labial skin; rate law Michaelis-Menten; pH 7, 37 °C; Km(Biotinyl-6-aminoquinoline) 1.82e-06 M, Vmax 2.9e-10 mol s^-1 g^-1, concentration(Biotinyl-6-aminoquinoline) 5e-06 to 2e-05 M, kcat/Km(Biotinyl-6-aminoquinoline) 12.1 M^-1 s^-1
  forward direction; tissue liver; rate law Michaelis-Menten; pH 7, 37 °C; Vmax 9.583e-10 mol s^-1 g^-1, concentration(Biotinyl-6-aminoquinoline) 5e-06 to 2e-05 M, kcat/Km(Biotinyl-6-aminoquinoline) 10.8 M^-1 s^-1, Km(Biotinyl-6-aminoquinoline) 6.76e-06 M
  forward direction; tissue bone marrow; rate law Michaelis-Menten; pH 7, 37 °C; Vmax 4.133e-10 mol s^-1 g^-1, Km(Biotinyl-6-aminoquinoline) 4.15e-06 M, kcat/Km(Biotinyl-6-aminoquinoline) 7.6 M^-1 s^-1, concentration(Biotinyl-6-aminoquinoline) 5e-06 to 2e-05 M
  forward direction; tissue ileum; rate law Michaelis-Menten; pH 7, 37 °C; concentration(Biotinyl-6-aminoquinoline) 5e-06 to 2e-05 M, Vmax 1.127e-09 mol s^-1 g^-1, kcat/Km(Biotinyl-6-aminoquinoline) 6.2 M^-1 s^-1, Km(Biotinyl-6-aminoquinoline) 1.39e-05 M
  forward direction; tissue jejunum; rate law Michaelis-Menten; pH 7, 37 °C; Vmax 1.157e-09 mol s^-1 g^-1, kcat/Km(Biotinyl-6-aminoquinoline) 5.8 M^-1 s^-1, Km(Biotinyl-6-aminoquinoline) 1.51e-05 M, concentration(Biotinyl-6-aminoquinoline) 5e-06 to 2e-05 M
  forward direction; tissue esophagus; rate law Michaelis-Menten; pH 7, 37 °C; Vmax 7.733e-10 mol s^-1 g^-1, kcat/Km(Biotinyl-6-aminoquinoline) 5.8 M^-1 s^-1, Km(Biotinyl-6-aminoquinoline) 1.01e-05 M, concentration(Biotinyl-6-aminoquinoline) 5e-06 to 2e-05 M
  forward direction; tissue pancreas; rate law Michaelis-Menten; pH 7, 37 °C; concentration(Biotinyl-6-aminoquinoline) 5e-06 to 2e-05 M, Km(Biotinyl-6-aminoquinoline) 3.87e-06 M, kcat/Km(Biotinyl-6-aminoquinoline) 5.3 M^-1 s^-1, Vmax 2.717e-10 mol s^-1 g^-1
  forward direction; tissue stomach; rate law Michaelis-Menten; pH 7, 37 °C; concentration(Biotinyl-6-aminoquinoline) 5e-06 to 2e-05 M, Km(Biotinyl-6-aminoquinoline) 1.16e-05 M, kcat/Km(Biotinyl-6-aminoquinoline) 4.5 M^-1 s^-1, Vmax 6.833e-10 mol s^-1 g^-1
  forward direction; tissue pancreas; rate law Michaelis-Menten; pH 7, 37 °C; concentration(Biotinyl-6-aminoquinoline) 5e-06 to 2e-05 M, Km(Biotinyl-6-aminoquinoline) 4.39e-06 M, kcat/Km(Biotinyl-6-aminoquinoline) 3.6 M^-1 s^-1, Vmax 2.067e-10 mol s^-1 g^-1
  forward direction; tissue thigh muscle; rate law Michaelis-Menten; pH 7, 37 °C; concentration(Biotinyl-6-aminoquinoline) 5e-06 to 2e-05 M, kcat/Km(Biotinyl-6-aminoquinoline) 2.6 M^-1 s^-1, Vmax 2.133e-10 mol s^-1 g^-1, Km(Biotinyl-6-aminoquinoline) 6.25e-06 M
  forward direction; tissue uterus; rate law Michaelis-Menten; pH 7, 37 °C; Km(Biotinyl-6-aminoquinoline) 3.9e-06 M, Vmax 1.3e-10 mol s^-1 g^-1, kcat/Km(Biotinyl-6-aminoquinoline) 2.5 M^-1 s^-1, concentration(Biotinyl-6-aminoquinoline) 5e-06 to 2e-05 M
  forward direction; tissue diaphragm; rate law Michaelis-Menten; pH 7, 37 °C; Vmax 5.667e-11 mol s^-1 g^-1, concentration(Biotinyl-6-aminoquinoline) 5e-06 to 2e-05 M, kcat/Km(Biotinyl-6-aminoquinoline) 2.3 M^-1 s^-1, Km(Biotinyl-6-aminoquinoline) 1.87e-06 M
  forward direction; tissue skin; rate law Michaelis-Menten; pH 7, 37 °C; Km(Biotinyl-6-aminoquinoline) 1.1e-05 M, concentration(Biotinyl-6-aminoquinoline) 5e-06 to 2e-05 M, Vmax 2.683e-10 mol s^-1 g^-1, kcat/Km(Biotinyl-6-aminoquinoline) 1.9 M^-1 s^-1
  forward direction; tissue serum; rate law Michaelis-Menten; pH 7, 37 °C; kcat/Km(Biotinyl-6-aminoquinoline) 82 M^-1 s^-1, Km(Biotinyl-6-aminoquinoline) 2.56e-06 M, Vmax 2.75e-09 mol s^-1 g^-1, concentration(Biotinyl-6-aminoquinoline) 5e-06 to 2e-05 M
  forward direction; tissue serum; rate law Competitive product inhibition; pH 7, 37 °C; concentration(Biotin) 0.0001 to 0.001 M, Ki(Biotin) 0.000101 M, concentration(Biotinyl-6-aminoquinoline) 5e-06 to 2e-05 M
  forward direction; tissue liver; rate law Michaelis-Menten; pH 7, 37 °C; Vmax 9.8e-10 mol s^-1 g^-1, Km(Biotinyl-6-aminoquinoline) 6.06e-06 M, concentration(Biotinyl-6-aminoquinoline) 5e-06 to 2e-05 M, kcat/Km(Biotinyl-6-aminoquinoline) 12 M^-1 s^-1
  forward direction; tissue liver; rate law Competitive product inhibition; pH 7, 37 °C; concentration(Biotin) 0.0001 to 0.001 M, concentration(Biotinyl-6-aminoquinoline) 5e-06 to 2e-05 M, Ki(Biotin) 0.000141 M
  forward direction; tissue kidney; rate law Michaelis-Menten; pH 7, 37 °C; Km(Biotinyl-6-aminoquinoline) 1.19e-05 M, kcat/Km(Biotinyl-6-aminoquinoline) 21.3 M^-1 s^-1, concentration(Biotinyl-6-aminoquinoline) 5e-06 to 2e-05 M, Vmax 3.333e-09 mol s^-1 g^-1
  forward direction; tissue kidney; rate law Competitive product inhibition; pH 7, 37 °C; concentration(Biotin) 0.0001 to 0.001 M, Ki(Biotin) 0.000194 M, concentration(Biotinyl-6-aminoquinoline) 5e-06 to 2e-05 M
  forward direction; tissue heart; rate law Michaelis-Menten; pH 7, 37 °C; kcat/Km(Biotinyl-6-aminoquinoline) 8.2 M^-1 s^-1, Km(Biotinyl-6-aminoquinoline) 5.49e-06 M, Vmax 5.95e-10 mol s^-1 g^-1, concentration(Biotinyl-6-aminoquinoline) 5e-06 to 2e-05 M
  forward direction; tissue heart; rate law Competitive product inhibition; pH 7, 37 °C; concentration(Biotin) 0.0001 to 0.001 M, Ki(Biotin) 0.000411 M, concentration(Biotinyl-6-aminoquinoline) 5e-06 to 2e-05 M
  forward direction; tissue kidney; rate law Michaelis-Menten; pH 7, 37 °C; kcat/Km(Biotinyl-6-aminoquinoline) 25.3 M^-1 s^-1, concentration(Biotinyl-6-aminoquinoline) 5e-06 to 2e-05 M, Vmax 4.167e-09 mol s^-1 g^-1, Km(Biotinyl-6-aminoquinoline) 1.25e-05 M
  forward direction; tissue kidney; rate law Michaelis-Menten; pH 7, 37 °C; Km(Biotinyl-6-aminoquinoline) 1.25e-05 M, Vmax 3.967e-09 mol s^-1 g^-1, kcat/Km(Biotinyl-6-aminoquinoline) 24.3 M^-1 s^-1, concentration(Biotinyl-6-aminoquinoline) 5e-06 to 2e-05 M
  forward direction; tissue liver; rate law Michaelis-Menten; pH 7, 37 °C; Km(Biotinyl-6-aminoquinoline) 8.23e-06 M, concentration(Biotinyl-6-aminoquinoline) 5e-06 to 2e-05 M, kcat/Km(Biotinyl-6-aminoquinoline) 5.13 M^-1 s^-1, Vmax 5.55e-10 mol s^-1 g^-1
  forward direction; tissue liver; rate law Michaelis-Menten; pH 7, 37 °C; concentration(Biotinyl-6-aminoquinoline) 5e-06 to 2e-05 M, Km(Biotinyl-6-aminoquinoline) 1.54e-05 M, kcat/Km(Biotinyl-6-aminoquinoline) 8.28 M^-1 s^-1, Vmax 1.683e-09 mol s^-1 g^-1
  forward direction; tissue ovary; rate law Michaelis-Menten; pH 7, 37 °C; concentration(Biotinyl-6-aminoquinoline) 5e-06 to 2e-05 M, Vmax 1.488e-09 mol s^-1 g^-1, Km(Biotinyl-6-aminoquinoline) 5.71e-06 M, kcat/Km(Biotinyl-6-aminoquinoline) 19.8 M^-1 s^-1
Rattus norvegicus: biotinidase (EC 3.5.1.12), Btd (Q5FVF9). Source: Determination of specific activities and kinetic constants of biotinidase and lipoamidase in LEW rat and Lactobacillus casei (Shirota) (PMID 16876490).
  forward direction; tissue testis; rate law Michaelis-Menten; pH 7, 37 °C; Vmax 3.883e-10 mol s^-1 g^-1, kcat/Km(Biotinyl-6-aminoquinoline) 4.9 M^-1 s^-1, Km(Biotinyl-6-aminoquinoline) 6.02e-06 M, concentration(Biotinyl-6-aminoquinoline) 5e-06 to 2e-05 M
  forward direction; tissue testis; rate law Michaelis-Menten; pH 7, 37 °C; concentration(Biotinyl-6-aminoquinoline) 5e-06 to 2e-05 M, Vmax 1.003e-09 mol s^-1 g^-1, Km(Biotinyl-6-aminoquinoline) 6.02e-06 M, kcat/Km(Biotinyl-6-aminoquinoline) 12.7 M^-1 s^-1
  forward direction; tissue heart; rate law Michaelis-Menten; pH 7, 37 °C; kcat/Km(Biotinyl-6-aminoquinoline) 16.1 M^-1 s^-1, concentration(Biotinyl-6-aminoquinoline) 5e-06 to 2e-05 M, Vmax 3.533e-10 mol s^-1 g^-1, Km(Biotinyl-6-aminoquinoline) 1.67e-06 M
  forward direction; tissue heart; rate law Michaelis-Menten; pH 7, 37 °C; Km(Biotinyl-6-aminoquinoline) 1.11e-06 M, concentration(Biotinyl-6-aminoquinoline) 5e-06 to 2e-05 M, kcat/Km(Biotinyl-6-aminoquinoline) 4 M^-1 s^-1, Vmax 5.833e-11 mol s^-1 g^-1
  forward direction; tissue heart; rate law Michaelis-Menten; pH 7, 37 °C; Vmax 5.95e-10 mol s^-1 g^-1, Km(Biotinyl-6-aminoquinoline) 7.75e-06 M, kcat/Km(Biotinyl-6-aminoquinoline) 5.8 M^-1 s^-1, concentration(Biotinyl-6-aminoquinoline) 5e-06 to 2e-05 M
  forward direction; tissue serum; rate law Michaelis-Menten; pH 7, 37 °C; kcat/Km(Biotinyl-6-aminoquinoline) 77.7 M^-1 s^-1, concentration(Biotinyl-6-aminoquinoline) 5e-06 to 2e-05 M, Km(Biotinyl-6-aminoquinoline) 2.47e-06 M, Vmax 2.517e-09 mol s^-1 g^-1

Reaction: H2O + Biotinyl-6-aminoquinoline <-> Biotin + 6-Aminoquinoline (SABIO-RK)
MetaNetX Reaction: MNXR131381